Pathway: lipid IV(A) biosynthesis
Organism: Actinobacillus succinogenes (strain ATCC 55618 / DSM 22257 / CCUG 43843 / 130Z)

Class: Glycolipid biosynthesis

Sub-pathway: lipid IV(A) from (3R)-3-hydroxytetradecanoyl-[acyl-carrier-protein] and UDP-N-acetyl-alpha-D-glucosamine
Step 1 of 6: Acyl-[acyl-carrier-protein]--UDP-N-acetylglucosamine O-acyltransferase, gene lpxA (Asuc_1894), UniProt A6VQJ6, EC 2.3.1.129
  a (3R)-hydroxyacyl-[ACP] + UDP-N-acetyl-alpha-D-glucosamine = a UDP-3-O-[(3R)-3-hydroxyacyl]-N-acetyl-alpha-D-glucosamine + holo-[ACP] [RHEA:67812]
  Location: Cytoplasm
  Evidence for the pathway: by sequence model
Step 2 of 6: UDP-3-O-acyl-N-acetylglucosamine deacetylase, gene lpxC (Asuc_1926), UniProt A6VQM7, EC 3.5.1.108
  a UDP-3-O-[(3R)-3-hydroxyacyl]-N-acetyl-alpha-D-glucosamine + H2O = a UDP-3-O-[(3R)-3-hydroxyacyl]-alpha-D-glucosamine + acetate [RHEA:67816]
  Cofactors: Zn(2+)
  Evidence for the pathway: by sequence model
Step 4 of 6: UDP-2,3-diacylglucosamine hydrolase, gene lpxH (Asuc_2070), UniProt A6VR19, EC 3.6.1.54
  UDP-2-N,3-O-bis[(3R)-3-hydroxytetradecanoyl]-alpha-D-glucosamine + H2O = 2-N,3-O-bis[(3R)-3-hydroxytetradecanoyl]-alpha-D-glucosaminyl 1-phosphate + UMP + 2 H(+) [RHEA:25213]
  Cofactors: Mn(2+)
  Location: Cell inner membrane; Peripheral membrane protein; Cytoplasmic side
  Function: Hydrolyzes the pyrophosphate bond of UDP-2,3-diacylglucosamine to yield 2,3-diacylglucosamine 1-phosphate (lipid X) and UMP by catalyzing the attack of water at the alpha-P atom. Involved in the biosynthesis of lipid A, a phosphorylated glycolipid that anchors the lipopolysaccharide to the outer membrane of the cell.
  Evidence for the pathway: by sequence model
Step 6 of 6: Tetraacyldisaccharide 4'-kinase, gene lpxK (Asuc_1727), UniProt A6VQ32, EC 2.7.1.130
  a lipid A disaccharide + ATP = a lipid IVA + ADP + H(+) [RHEA:67840]
  Evidence for the pathway: by sequence model
